Automatic matches of the figure's words to Homo sapiens gene names (unchecked): MT1G, MDM2, CDH1

Caption: Schematic diagram of MT1G as a tumor suppressor in thyroid cancer cells through regulating the PI3K/Akt and Rb/E2F pathways.MT1G restoration inhibited phosphorylation of Akt, leading to inhibition of cell growth. MT1G decreased Mdm2 expression through inhibiting the activity of Akt kinases. MT1G increased the stability of p53 and E-cadherin by the decreased ubiquitination of Mdm2, contributing to induction of cell cycle arrest and apoptosis and suppression of cell migration and invasion. MT1G also influenced cell growth, such as cell cycle progression and cell death, through inhibiting phosphorylation of Rb.
Paper: Metallothionein 1G functions as a tumor suppressor in thyroid cancer through modulating the PI3K/Akt signaling pathway. Jiao Fu, et al. BMC Cancer. 2013;13:462-462. PMC3851544, Figure 6
Pathway figure: MT1G as a tumor suppressor in thyroid cancer cells through regulating the PI3K/Akt and Rb/E2F pathways.MT1G restoration inhibited phosphorylation of Akt, leading to inhibition of cell growth
